Pathway figure: Pathway Linker Results for AChE and BChE
Paper: Functional Analysis and Molecular Docking studies of Medicinal Compounds for AChE and BChE in Alzheimer’s Disease and Type 2 Diabetes Mellitus. Dowluru SVGK Kaladhar, et al. Aging Dis. 2013 Aug;4(4):186-200. PMC3733582, Figure 3:
Text mining of the figure suggests these Homo sapiens genes: BCHE, LGTN, LAMA1, COLQ, APP, ACHE, HAND1, COL4A1, LAMB1
